Equation: a secondary alkyl amine + NADP(+) + H2O = a ketone + NH4(+) + NADPH + H(+)
Participants:
- a secondary alkyl amine [two-alkyl ammonium ion]: CHEBI:193112; formula CH4NR2, charge 1; SMILES *C(*)[NH3+]
- NADP(+) [NADP(3−)]: CHEBI:58349; formula C21H25N7O17P3, charge -3; SMILES NC(=O)c1ccc[n+]([C@@H]2O[C@H](COP(=O)([O-])OP(=O)([O-])OC[C@H]3O[C@@H](n4cnc5c(N)ncnc54)[C@H](OP(=O)([O-])[O-])[C@@H]3O)[C@@H](O)[C@H]2O)c1
- H2O [water]: CHEBI:15377; formula H2O, charge 0; SMILES O
- a ketone [ketone]: CHEBI:17087; formula COR2, charge 0; SMILES [1*]C([2*])=O
- NH4(+) [ammonium]: CHEBI:28938; formula H4N, charge 1; SMILES [NH4+]
- NADPH [NADPH(4−)]: CHEBI:57783; formula C21H26N7O17P3, charge -4; SMILES NC(=O)C1=CN([C@@H]2O[C@H](COP(=O)([O-])OP(=O)([O-])OC[C@H]3O[C@@H](n4cnc5c(N)ncnc54)[C@H](OP(=O)([O-])[O-])[C@@H]3O)[C@@H](O)[C@H]2O)C=CC1
- H(+) [hydron]: CHEBI:15378; formula H, charge 1; SMILES [H+]
Reaction SMILES (left to right): *C(*)[NH3+].NC(=O)C1=CC=C[N+]([C@@H]2O[C@H](COP(=O)([O-])OP(=O)([O-])OC[C@H]3O[C@@H](N4C=NC5=C4N=CN=C5N)[C@H](OP(=O)([O-])[O-])[C@@H]3O)[C@@H](O)[C@H]2O)=C1.[H]O[H]>>[1*]C([2*])=O.[H][N+]([H])([H])[H].NC(=O)C1=CN([C@@H]2O[C@H](COP(=O)([O-])OP(=O)([O-])OC[C@H]3O[C@@H](N4C=NC5=C4N=CN=C5N)[C@H](OP(=O)([O-])[O-])[C@@H]3O)[C@@H](O)[C@H]2O)C=CC1.[H+]
Status: approved, chemically balanced.
General form of 19 reaction(s):
- L-valine + NADP(+) + H2O = 3-methyl-2-oxobutanoate + NH4(+) + NADPH + H(+) (RHEA:11156)
- L-glutamate + NADP(+) + H2O = 2-oxoglutarate + NH4(+) + NADPH + H(+) (RHEA:11612)
- L-aspartate + NADP(+) + H2O = oxaloacetate + NH4(+) + NADPH + H(+) (RHEA:11784)
- L-tryptophan + NADP(+) + H2O = indole-3-pyruvate + NH4(+) + NADPH + H(+) (RHEA:13477)
- meso-2,6-diaminopimelate + NADP(+) + H2O = (S)-2-amino-6-oxoheptanedioate + NH4(+) + NADPH + H(+) (RHEA:13561)
- (2R,4S)-2,4-diaminopentanoate + NADP(+) + H2O = (2R)-2-amino-4-oxopentanoate + NH4(+) + NADPH + H(+) (RHEA:24192)
- meso-2,6-diaminopimelate + NADP(+) = (S)-2,3,4,5-tetrahydrodipicolinate + NH4(+) + NADPH + 2 H(+) (RHEA:32255)
- L-arginine + NADP(+) + H2O = 5-guanidino-2-oxopentanoate + NH4(+) + NADPH + H(+) (RHEA:47636)
- serinol + NADP(+) + H2O = dihydroxyacetone + NH4(+) + NADPH + H(+) (RHEA:75919)
- cyclohexylamine + NADP(+) + H2O = cyclohexanone + NH4(+) + NADPH + H(+) (RHEA:76899)
- (1S)-2-methyl-cyclohexylamine + NADP(+) + H2O = 2-methylcyclohexanone + NH4(+) + NADPH + H(+) (RHEA:76907)
- (1S)-3-methyl-cyclohexylamine + NADP(+) + H2O = 3-methylcyclohexanone + NH4(+) + NADPH + H(+) (RHEA:76915)
- 4-methyl-cyclohexylamine + NADP(+) + H2O = 4-methylcyclohexanone + NH4(+) + NADPH + H(+) (RHEA:76919)
- 2-methylcyclopentanamine + NADP(+) + H2O = 2-methylcyclopentanone + NH4(+) + NADPH + H(+) (RHEA:76923)
- 3-aminopentane + NADP(+) + H2O = pentan-3-one + NH4(+) + NADPH + H(+) (RHEA:76927)
- 3-aminobutan-2-ol + NADP(+) + H2O = acetoin + NH4(+) + NADPH + H(+) (RHEA:76931)
- 2-methylpropan-1-amine + NADP(+) + H2O = 2-methylpropanal + NH4(+) + NADPH + H(+) (RHEA:76939)
- 3-aminohexane + NADP(+) + H2O = hexan-3-one + NH4(+) + NADPH + H(+) (RHEA:76943)
- 3-methyl-2-aminobutane + NADP(+) + H2O = 3-methylbutan-2-one + NH4(+) + NADPH + H(+) (RHEA:76947)

Enzymes curated in Swiss-Prot (1 proteins, 1 organisms):
- Streptomyces virginiae (Streptomyces cinnamonensis): ADK75_29445 (A0A0L8M630; experimental)

Enzyme classification: EC 1.4.1.28, secondary-alkyl amine dehydrogenase [NAD(P)(+)]
Cross-references: KEGG R13022; MetaCyc RXN-22958
Comment: Published in: Itoh, N., Yachi, C. and Kudome, T. Determining a novel NAD+-dependent amine dehydrogenase with a broad substrate range from Streptomyces virginiae IFO 12827: purification and characterization. Journal of Molecular Catalysis B: Enzymatic 10 (2000) 281–290. DOI:10.1016/S1381-1177(00)00111-9 Mayol, O., David, S., Darii, E., Debard, A., Mariage, A., Pellouin, V., Petit, J.L., Salanoubat, M., de Berardinis, V., Zaparucha, A. and Vergne-Vaxelaire, C. Asymmetric reductive amination by a wild-type amine dehydrogenase from the thermophilic bacteria Petrotoga mobilis. Catalysis Science & Technology 6 (2016) 7421–7428. DOI:10.1039/C6CY01625A Mayol, O., Bastard, K., Beloti, L., Frese, A., Turkenburg, J.P., Petit, J.L., Mariage, A., Debard, A., Pellouin, V., Perret, A., de Berardinis, V., Zaparucha, A., Grogan, G. and Vergne-Vaxelaire, C. A family of native amine dehydrogenases for the asymmetric reductive amination of ketones. Nature Catalysis 2 (2019) 324–333. DOI:10.1038/s41929-019-0249-z Lee, S., Jeon, H., Giri, P., Lee, U.J., Jung, H., Lim, S., Sarak, S., Khobragade, T.P., Kim, B.G. and Yun, H. The reductive amination of carbonyl compounds using native amine dehydrogenase from Laribacter hongkongensis. Biotechnol. Bioprocess Eng. 26 (2021) 384–391. DOI:10.1007/s12257-021-0113-2
Rhea entry RHEA:74179.
